# 2',3'-Cyclic CMP
KEGG compound C02354

## Properties
Formula: C9H12N3O7P
Exact mass: 305.0413
Mol weight: 305.18

## Reactions
2',3'-Cyclic CMP + H2O <=> 3'-CMP (R03929, EC 3.1.4.16)

## Pathways
Pyrimidine metabolism (map00240)
Metabolic pathways (map01100)

## Classification
Compounds with biological roles > Nucleic acids > Cyclic nucleotides > 2',3'-Cyclic nucleotides

## Cross-references
PubChem: 5401
ChEBI: 27652
J-GLOBAL: J32.847B
